MNXR200788: 3-amino-5-hydroxybenzoate--[acyl-carrier protein] ligase

Reaction: holo-[aryl-carrier protein] (MNXM1134978) + ATP (MNXM3) + 3-amino-5-hydroxybenzoate (MNXM6786) = diphosphate (MNXM11) + 3-amino-5-hydroxybenzoyl-[aryl-carrier protein] (MNXM1563210) + AMP (MNXM728294)
Not balanced or not checked.
EC numbers: 6.2.1.74 (3-amino-5-hydroxybenzoate--[acyl-carrier protein] ligase)

The same reaction in each source database:
- Rhea 62504: 3-amino-5-hydroxybenzoate + holo-[aryl-carrier protein] + ATP = 3-amino-5-hydroxybenzoyl-[aryl-carrier protein] + AMP + diphosphate
